# hsa-miR-3130-3p

Organism: Homo sapiens
Source: miRTarBase
Content: experimentally tested microRNA to target interactions; genes are those of the organism named

Weak evidence from HITS-CLIP, PMID 19536157 (3):
FAXC, EBF4, OSMR

Weak evidence from HITS-CLIP, PMID 23313552 (10):
ADIPOR2 EMC8 FAM241A GPR137C NR3C1 PANK1 SLC6A4 SOD2 STX4 WDR35

Weak evidence from HITS-CLIP, PMID 23824327 (23):
AMER1, ANKRD42, APBB3, CCDC171, CRY2, DAAM1, FFAR4, GDPGP1, GNAQ, GOSR1, LPL, MAP3K9, MEIOC, NDUFA10, OCIAD2, SF3A3, SLITRK3, SMARCC1, SMYD1, SNRNP48, SUGT1, UBN1, ZNF134

Weak evidence from HITS-CLIP, PMID 24906430 (2):
GTPBP1 NOTCH2NLA

Weak evidence from HITS-CLIP, PMID 28735896 (1):
- NKX6-3 (NK6 homeobox 3)

Weak evidence from PAR-CLIP, PMID 20371350 (5):
ZBTB46, ZHX3, MMAB, MTRNR2L1, BTF3L4

Weak evidence from PAR-CLIP, PMID 21572407 (3):
TOR1AIP2 FGFRL1 FUT9

Weak evidence from PAR-CLIP, PMID 22012620 (5):
- ACBD7 (acyl-CoA binding domain containing 7)
- DST (dystonin)
- GPATCH2L (G-patch domain containing 2 like)
- PCYT2 (phosphate cytidylyltransferase 2, ethanolamine)
- PRXL2A (peroxiredoxin like 2A)

Weak evidence from PAR-CLIP, PMID 22291592 (1):
TNFAIP2

Weak evidence from PAR-CLIP, PMID 23446348 (17):
KCNMB1 F2RL3 SLC1A5 SV2B ZNF417 DDX19B TRIM58 CXorf38 PAICS STAR CD164 NIPAL1 ZNF491 MIXL1 KDELR1 AQR ZNF460

Weak evidence from PAR-CLIP, PMID 23592263 (3):
VAV3, AK2, PLXND1

Weak evidence from PAR-CLIP, PMID 23708386 (1):
PAX5

Weak evidence from PAR-CLIP, PMID 26701625 (4):
FBXO44, MIDN, SRSF2, SYT7

Weak evidence from PAR-CLIP, PMID 27292025 (5):
SURF2, TMEM33, ATP6V0A2, SLC28A1, LHPP
